Kinetic measurements of one enzymatic reaction
Salvia splendens: anthocyanin 5-O-glucoside 6'''-O-malonyltransferase (EC 2.3.1.172), 5MAT1 (Q8W1W9). Source: Proposed mechanism and functional amino acid residues of malonyl-CoA:anthocyanin 5-O-glucoside-6'''-O-malonyltransferase from flowers of Salvia splendens, a member of the versatile plant acyltransferase family (PMID 12578391).
  forward direction; tissue flower; rate law Ternary Complex Mechanism; recombinant; pH 7, 30 °C; kcat/Km(Malonyl-CoA) 4e+05 M^-1 s^-1, kcat/Km(Cyanidin 3-O-(6-O-p-coumaroyl)glucoside-5-O-glucoside) 2.5e+05 M^-1 s^-1, kcat 8.7 ± 0.5 s^-1, Km(Cyanidin 3-O-(6-O-p-coumaroyl)glucoside-5-O-glucoside) 3.5e-05 ± 5e-06 M, Km(Malonyl-CoA) 2.2e-05 ± 3e-06 M, concentration(Malonyl-CoA) 6e-05 M, concentration(Cyanidin 3-O-(6-O-p-coumaroyl)glucoside-5-O-glucoside) 0.00012 M
  forward direction; tissue flower

Reaction: Malonyl-CoA + Cyanidin 3-O-(6-O-p-coumaroyl)glucoside-5-O-glucoside <-> Coenzyme A + Malonylshisonin (SABIO-RK)